dehydroepiandrosterone 3-sulfate(in) + butanoate(out) = dehydroepiandrosterone 3-sulfate(out) + butanoate(in)
Rhea reaction RHEA:72563

Participants:
- dehydroepiandrosterone 3-sulfate [dehydroepiandrosterone sulfate(1−)] (inside): CHEBI:57905; formula C19H27O5S, charge -1; SMILES C[C@]12CC[C@H](OS(=O)(=O)[O-])CC1=CC[C@@H]1[C@@H]2CC[C@]2(C)C(=O)CC[C@@H]12
- butanoate [butyrate] (outside): CHEBI:17968; formula C4H7O2, charge -1; SMILES CCCC(=O)[O-]
- dehydroepiandrosterone 3-sulfate [dehydroepiandrosterone sulfate(1−)] (outside): CHEBI:57905; formula C19H27O5S, charge -1; SMILES C[C@]12CC[C@H](OS(=O)(=O)[O-])CC1=CC[C@@H]1[C@@H]2CC[C@]2(C)C(=O)CC[C@@H]12
- butanoate [butyrate] (inside): CHEBI:17968; formula C4H7O2, charge -1; SMILES CCCC(=O)[O-]
Reaction SMILES (left to right): [H][C@@]12CC=C3C[C@@H](OS(=O)(=O)[O-])CC[C@]3(C)[C@@]1([H])CC[C@]1(C)C(=O)CC[C@@]21[H].CCCC(=O)[O-]>>[H][C@@]12CC=C3C[C@@H](OS(=O)(=O)[O-])CC[C@]3(C)[C@@]1([H])CC[C@]1(C)C(=O)CC[C@@]21[H].CCCC(=O)[O-]
Status: approved, transport across a membrane, chemically balanced.

Enzymes curated in Swiss-Prot (2 proteins, 2 organisms):
- Bos taurus (Bovine): SLC22A9, Organic anion transporter 7 (Q2KIV1; by similarity)
- Homo sapiens (Human): SLC22A9, Organic anion transporter 7 (Q8IVM8; curator inference; PMID:17393504, PMID:28945155)

Literature: PMID:17393504
